Reaction: H2O + SL-ATP <-> Phosphate + SL-ADP (SABIO-RK)

Oryctolagus cuniculus: myosin ATPase (EC 5.6.1.8).
  - H2O + SL-ATP => Phosphate + SL-ADP; pH 7.5, 25 °C; Km(F-Actin) 4.2e-05 M, concentration(F-Actin) 0 to 5e-05 M, Vmax 0.0001583 mol s^-1 g^-1, kcat 18.2 s^-1, concentration(SL-ATP) 0.002 M, concentration(unknown compound) 0.033 mg/ml